Relations of Saccharomyces cerevisiae N-acetyl-D-glucosamine 6-phosphate in KEGG, through Pathway Commons
These relations were computed from reaction records, so a cited paper may support only one of the underlying steps.

N-acetyl-D-glucosamine 6-phosphate is produced from D-Glucosamine phosphate [PMID 18675810]; N-acetyl-alpha-D-glucosamine 1-phosphate; acetyl-CoA [PMID 18675810].
N-acetyl-D-glucosamine 6-phosphate is used to produce N-acetyl-alpha-D-glucosamine 1-phosphate.